Curated chemical-gene interactions, Comparative Toxicogenomics Database
Organism: organism not stated

The compound binds to protein:
- SLC5A5 (PMID 20005887)

Interactions in context:
- the compound inhibits the reaction [SLC5A5 protein results in increased uptake of Iodides] (PMID 16500013)
- SLC5A5 protein affects the transport of the compound (PMID 16500013, 20005887)

Compound: perchlorate (MeSH C494474)
